Reaction: alpha-D-glucose (MNXM1105027) + methanol (MNXM729799) = methyl alpha-D-glucopyranoside (MNXM730507) + H2O (WATER)
Mass and charge balanced.

The same reaction in each source database:
- SABIO-RK: H2O + alpha-Methyl-D-glucopyranoside = Methanol + alpha-D-Glucose

Names: alpha-glucosidase
EC numbers: 3.2.1.20 (alpha-glucosidase)
Source identifiers: SABIO-RK 6940
MetaNetX MNXR133067
